Dexamethasone (part 7 of 41)
Homo sapiens, Comparative Toxicogenomics Database, MeSH D003907

- [Dexamethasone co-treated with CD28 protein] results in increased expression of NFKBIA mRNA (PMID 20363256)
- Dexamethasone inhibits the reaction [CD28 protein results in increased secretion of IFNG protein] (PMID 20363256)
- Dexamethasone inhibits the reaction [CD28 protein results in increased secretion of IL2 protein] (PMID 20363256)
- Dexamethasone inhibits the reaction [CD28 protein results in increased secretion of TNF protein] (PMID 20363256)
- Mifepristone inhibits the reaction [[Dexamethasone co-treated with CD28 protein] results in increased expression of NFKBIA mRNA] (PMID 20363256)
- Mifepristone inhibits the reaction [Dexamethasone inhibits the reaction [CD28 protein results in increased secretion of IFNG protein]] (PMID 20363256)
- Mifepristone inhibits the reaction [Dexamethasone inhibits the reaction [CD28 protein results in increased secretion of IL2 protein]] (PMID 20363256)
- Mifepristone inhibits the reaction [Dexamethasone inhibits the reaction [CD28 protein results in increased secretion of TNF protein]] (PMID 20363256)
- [INS protein co-treated with Dexamethasone co-treated with 1-Methyl-3-isobutylxanthine co-treated with Indomethacin co-treated with bisphenol A] results in increased expression of CD2BP2 mRNA (PMID 28628672)
- [INS protein co-treated with Dexamethasone co-treated with 1-Methyl-3-isobutylxanthine co-treated with Indomethacin co-treated with bisphenol F] results in increased expression of CD2BP2 mRNA (PMID 28628672)
- [INS protein co-treated with Dexamethasone co-treated with 1-Methyl-3-isobutylxanthine co-treated with Indomethacin co-treated with bisphenol A] results in increased expression of CD302 mRNA (PMID 28628672)
- [INS protein co-treated with Dexamethasone co-treated with 1-Methyl-3-isobutylxanthine co-treated with Indomethacin co-treated with bisphenol F] results in increased expression of CD302 mRNA (PMID 28628672)
- [INS protein co-treated with Dexamethasone co-treated with 1-Methyl-3-isobutylxanthine co-treated with Indomethacin] results in increased expression of CD302 mRNA (PMID 28628672)
- Dexamethasone promotes the reaction [NR3C1 protein binds to CD36 promoter] (PMID 35589016)
- Mifepristone inhibits the reaction [Dexamethasone results in increased expression of CD36 mRNA] (PMID 35589016)
- Mifepristone inhibits the reaction [Dexamethasone results in increased expression of CD36 protein] (PMID 35589016)
- NR3C1 protein affects the reaction [Dexamethasone results in increased expression of CD36 mRNA] (PMID 35589016)
- NR3C1 protein affects the reaction [Dexamethasone results in increased expression of CD36 protein] (PMID 35589016)
- Mifepristone inhibits the reaction [Dexamethasone results in decreased expression of CD4 protein] (PMID 20363256)
- [INS protein co-treated with Dexamethasone co-treated with 1-Methyl-3-isobutylxanthine co-treated with Indomethacin co-treated with bisphenol A] results in increased expression of CD40 mRNA (PMID 28628672)
- [INS protein co-treated with Dexamethasone co-treated with 1-Methyl-3-isobutylxanthine co-treated with Indomethacin co-treated with bisphenol S] results in increased expression of CD55 mRNA (PMID 28628672)
- [INS protein co-treated with Dexamethasone co-treated with 1-Methyl-3-isobutylxanthine co-treated with Indomethacin co-treated with bisphenol S] results in decreased expression of CD59 mRNA (PMID 28628672)
- [INS protein co-treated with Dexamethasone co-treated with 1-Methyl-3-isobutylxanthine co-treated with Indomethacin co-treated with bisphenol F] results in increased expression of CD81 mRNA (PMID 28628672)
- Dexamethasone inhibits the reaction [Particulate Matter results in increased expression of CD83 protein] (PMID 28463086)
- [INS protein co-treated with Dexamethasone co-treated with 1-Methyl-3-isobutylxanthine co-treated with Indomethacin co-treated with bisphenol A] results in increased expression of CD83 mRNA (PMID 28628672)
- [INS protein co-treated with Dexamethasone co-treated with 1-Methyl-3-isobutylxanthine co-treated with Indomethacin co-treated with bisphenol A] results in decreased expression of CD9 mRNA (PMID 28628672)
- [INS protein co-treated with Dexamethasone co-treated with 1-Methyl-3-isobutylxanthine co-treated with Indomethacin co-treated with bisphenol F] results in decreased expression of CD9 mRNA (PMID 28628672)
- [INS protein co-treated with Dexamethasone co-treated with 1-Methyl-3-isobutylxanthine co-treated with Indomethacin] results in decreased expression of CD9 mRNA (PMID 28628672)
- [INS protein co-treated with Dexamethasone co-treated with 1-Methyl-3-isobutylxanthine co-treated with Indomethacin co-treated with bisphenol A] results in increased expression of CD99 mRNA (PMID 28628672)
- [INS protein co-treated with Dexamethasone co-treated with 1-Methyl-3-isobutylxanthine co-treated with Indomethacin co-treated with bisphenol F] affects the expression of CD99 mRNA (PMID 28628672)
- [INS protein co-treated with Dexamethasone co-treated with 1-Methyl-3-isobutylxanthine co-treated with Indomethacin co-treated with bisphenol A] results in decreased expression of CDC34 mRNA (PMID 28628672)
- [INS protein co-treated with Dexamethasone co-treated with 1-Methyl-3-isobutylxanthine co-treated with Indomethacin co-treated with bisphenol F] results in decreased expression of CDC34 mRNA (PMID 28628672)
- [INS protein co-treated with Dexamethasone co-treated with 1-Methyl-3-isobutylxanthine co-treated with Indomethacin co-treated with bisphenol S] results in decreased expression of CDC34 mRNA (PMID 28628672)
- [INS protein co-treated with Dexamethasone co-treated with 1-Methyl-3-isobutylxanthine co-treated with Indomethacin co-treated with bisphenol A] results in increased expression of CDC37L1 mRNA (PMID 28628672)
- [INS protein co-treated with Dexamethasone co-treated with 1-Methyl-3-isobutylxanthine co-treated with Indomethacin co-treated with bisphenol S] results in decreased expression of CDC40 mRNA (PMID 28628672)
- [INS protein co-treated with Dexamethasone co-treated with 1-Methyl-3-isobutylxanthine co-treated with Indomethacin co-treated with bisphenol F] results in increased expression of CDC42BPB mRNA (PMID 28628672)
- [INS protein co-treated with Dexamethasone co-treated with 1-Methyl-3-isobutylxanthine co-treated with Indomethacin co-treated with bisphenol S] results in decreased expression of CDC42EP2 mRNA (PMID 28628672)
- [INS protein co-treated with Dexamethasone co-treated with 1-Methyl-3-isobutylxanthine co-treated with Indomethacin co-treated with bisphenol A] results in increased expression of CDC42EP4 mRNA (PMID 28628672)
- [INS protein co-treated with Dexamethasone co-treated with 1-Methyl-3-isobutylxanthine co-treated with Indomethacin co-treated with bisphenol F] results in increased expression of CDC42EP4 mRNA (PMID 28628672)
- [INS protein co-treated with Dexamethasone co-treated with 1-Methyl-3-isobutylxanthine co-treated with Indomethacin co-treated with bisphenol F] results in decreased expression of CDC42SE1 mRNA (PMID 28628672)
- [INS protein co-treated with Dexamethasone co-treated with 1-Methyl-3-isobutylxanthine co-treated with Indomethacin co-treated with bisphenol A] results in decreased expression of CDCA2 mRNA (PMID 28628672)
- [INS protein co-treated with Dexamethasone co-treated with 1-Methyl-3-isobutylxanthine co-treated with Indomethacin co-treated with bisphenol F] results in decreased expression of CDCA2 mRNA (PMID 28628672)
- [INS protein co-treated with Dexamethasone co-treated with 1-Methyl-3-isobutylxanthine co-treated with Indomethacin co-treated with bisphenol F] results in increased expression of CDCA4 mRNA (PMID 28628672)
- [INS protein co-treated with Dexamethasone co-treated with 1-Methyl-3-isobutylxanthine co-treated with Indomethacin co-treated with bisphenol A] results in decreased expression of CDCA5 mRNA (PMID 28628672)
- [INS protein co-treated with Dexamethasone co-treated with 1-Methyl-3-isobutylxanthine co-treated with Indomethacin co-treated with bisphenol A] results in decreased expression of CDCA7 mRNA (PMID 28628672)
- [INS protein co-treated with Dexamethasone co-treated with 1-Methyl-3-isobutylxanthine co-treated with Indomethacin co-treated with bisphenol F] results in decreased expression of CDCA7 mRNA (PMID 28628672)
- [INS protein co-treated with Dexamethasone co-treated with 1-Methyl-3-isobutylxanthine co-treated with Indomethacin co-treated with bisphenol F] results in decreased expression of CDCA7L mRNA (PMID 28628672)
- Dexamethasone inhibits the reaction [Particulate Matter results in decreased expression of CDH1 protein] (PMID 35335934)
- Dexamethasone inhibits the reaction [Particulate Matter results in increased expression of CDH2 protein] (PMID 35335934)
- [INS protein co-treated with Dexamethasone co-treated with 1-Methyl-3-isobutylxanthine co-treated with Indomethacin co-treated with bisphenol A] results in increased expression of CDIPT mRNA (PMID 28628672)
- [INS protein co-treated with Dexamethasone co-treated with 1-Methyl-3-isobutylxanthine co-treated with Indomethacin co-treated with bisphenol S] results in decreased expression of CDK14 mRNA (PMID 28628672)
- Cycloheximide inhibits the reaction [Dexamethasone results in decreased expression of CDK2 mRNA] (PMID 12800980)
- Dexamethasone inhibits the reaction [CDK2 protein binds to CDKN1A protein] (PMID 12800980)
- [INS protein co-treated with Dexamethasone co-treated with 1-Methyl-3-isobutylxanthine co-treated with Indomethacin co-treated with bisphenol F] results in increased expression of CDK4 mRNA (PMID 28628672)
- [INS protein co-treated with Dexamethasone co-treated with 1-Methyl-3-isobutylxanthine co-treated with Indomethacin co-treated with bisphenol S] results in increased expression of CDK4 mRNA (PMID 28628672)
- [INS protein co-treated with Dexamethasone co-treated with 1-Methyl-3-isobutylxanthine co-treated with Indomethacin co-treated with bisphenol F] results in decreased expression of CDK5RAP3 mRNA (PMID 28628672)
- [INS protein co-treated with Dexamethasone co-treated with 1-Methyl-3-isobutylxanthine co-treated with Indomethacin co-treated with bisphenol F] results in decreased expression of CDK6 mRNA (PMID 28628672)
- [INS protein co-treated with Dexamethasone co-treated with 1-Methyl-3-isobutylxanthine co-treated with Indomethacin co-treated with bisphenol A] results in decreased expression of CDK7 mRNA (PMID 28628672)
- [INS protein co-treated with Dexamethasone co-treated with 1-Methyl-3-isobutylxanthine co-treated with Indomethacin co-treated with bisphenol S] results in decreased expression of CDK9 mRNA (PMID 28628672)
- [INS protein co-treated with Dexamethasone co-treated with 1-Methyl-3-isobutylxanthine co-treated with Indomethacin co-treated with bisphenol S] results in increased expression of CDKL3 mRNA (PMID 28628672)
- Dexamethasone inhibits the reaction [FOXL2 protein binds to CDKN1B promoter] (PMID 34537908)
- [INS protein co-treated with Dexamethasone co-treated with 1-Methyl-3-isobutylxanthine co-treated with Indomethacin co-treated with bisphenol A] results in increased expression of CDKN1B mRNA (PMID 28628672)
- [INS protein co-treated with Dexamethasone co-treated with 1-Methyl-3-isobutylxanthine co-treated with Indomethacin co-treated with bisphenol F] results in increased expression of CDKN1B mRNA (PMID 28628672)
- [INS protein co-treated with Dexamethasone co-treated with 1-Methyl-3-isobutylxanthine co-treated with Indomethacin co-treated with bisphenol S] results in increased expression of CDKN1B mRNA (PMID 28628672)
- Mifepristone inhibits the reaction [Dexamethasone results in decreased expression of CDKN1B mRNA] (PMID 34537908)
- Mifepristone inhibits the reaction [Dexamethasone results in decreased expression of CDKN1B protein] (PMID 34537908)
- [Polyribonucleotides results in decreased expression of MIR17 mRNA] inhibits the reaction [Dexamethasone results in decreased expression of CDKN1B mRNA] (PMID 34537908)
- [Polyribonucleotides results in decreased expression of MIR17 mRNA] inhibits the reaction [Dexamethasone results in decreased expression of CDKN1B protein] (PMID 34537908)
- [INS protein co-treated with Dexamethasone co-treated with 1-Methyl-3-isobutylxanthine co-treated with Indomethacin co-treated with bisphenol A] results in increased expression of CDKN1C mRNA (PMID 28628672)
- [INS protein co-treated with Dexamethasone co-treated with 1-Methyl-3-isobutylxanthine co-treated with Indomethacin] results in increased expression of CDKN1C mRNA (PMID 28628672)
- [INS protein co-treated with Dexamethasone co-treated with 1-Methyl-3-isobutylxanthine co-treated with Indomethacin co-treated with bisphenol A] results in increased expression of CDKN2D mRNA (PMID 28628672)
- [INS protein co-treated with Dexamethasone co-treated with 1-Methyl-3-isobutylxanthine co-treated with Indomethacin] results in increased expression of CDO1 mRNA (PMID 28628672)
- [INS protein co-treated with Dexamethasone co-treated with 1-Methyl-3-isobutylxanthine co-treated with Indomethacin co-treated with bisphenol A] results in increased expression of CDON mRNA (PMID 28628672)
- [INS protein co-treated with Dexamethasone co-treated with 1-Methyl-3-isobutylxanthine co-treated with Indomethacin co-treated with bisphenol F] results in increased expression of CDON mRNA (PMID 28628672)
- [INS protein co-treated with Dexamethasone co-treated with 1-Methyl-3-isobutylxanthine co-treated with Indomethacin] results in increased expression of CDON mRNA (PMID 28628672)
- [INS protein co-treated with Dexamethasone co-treated with 1-Methyl-3-isobutylxanthine co-treated with Indomethacin co-treated with bisphenol F] results in decreased expression of CDR2 mRNA (PMID 28628672)
- [INS protein co-treated with Dexamethasone co-treated with 1-Methyl-3-isobutylxanthine co-treated with Indomethacin co-treated with bisphenol A] results in increased expression of CDS2 mRNA (PMID 28628672)
- [INS protein co-treated with Dexamethasone co-treated with 1-Methyl-3-isobutylxanthine co-treated with Indomethacin co-treated with bisphenol F] results in increased expression of CDS2 mRNA (PMID 28628672)
- [INS protein co-treated with Dexamethasone co-treated with 1-Methyl-3-isobutylxanthine co-treated with Indomethacin co-treated with bisphenol F] results in increased expression of CDV3 mRNA (PMID 28628672)
- [INS protein co-treated with Dexamethasone co-treated with 1-Methyl-3-isobutylxanthine co-treated with Indomethacin co-treated with bisphenol S] results in increased expression of CDV3 mRNA (PMID 28628672)
- [INS protein co-treated with Dexamethasone co-treated with 1-Methyl-3-isobutylxanthine co-treated with Indomethacin co-treated with bisphenol A] results in decreased expression of CEACAM20 mRNA (PMID 28628672)
- [Dexamethasone co-treated with 8-Bromo Cyclic Adenosine Monophosphate co-treated with 1-Methyl-3-isobutylxanthine] results in increased expression of CEACAM6 mRNA (PMID 16997883)
- [Ascorbic Acid co-treated with beta-glycerophosphoric acid co-treated with Dexamethasone co-treated with INS protein] results in increased expression of CEBPA mRNA (PMID 25932594)
- [Bismuth affects the susceptibility to [INS protein co-treated with Dexamethasone co-treated with Indomethacin co-treated with 1-Methyl-3-isobutylxanthine]] which results in decreased expression of CEBPA mRNA (PMID 34560244)
- [bisphenol F co-treated with Dexamethasone co-treated with 1-Methyl-3-isobutylxanthine co-treated with INS protein] results in increased expression of CEBPA mRNA (PMID 33865937)
- [bisphenol F co-treated with Dexamethasone co-treated with 1-Methyl-3-isobutylxanthine co-treated with INS protein] results in increased expression of CEBPA protein (PMID 33865937)
- [bisphenol S co-treated with Dexamethasone co-treated with 1-Methyl-3-isobutylxanthine co-treated with INS protein] results in decreased expression of CEBPA protein (PMID 33865937)
- [bisphenol S co-treated with Dexamethasone co-treated with 1-Methyl-3-isobutylxanthine co-treated with INS protein] results in increased expression of CEBPA mRNA (PMID 33865937)
- cordycepin inhibits the reaction [[Dexamethasone co-treated with Insulin co-treated with Indomethacin co-treated with 1-Methyl-3-isobutylxanthine] results in increased expression of CEBPA mRNA] (PMID 34575692)
- [Dexamethasone co-treated with 1-Methyl-3-isobutylxanthine co-treated with INS protein] results in increased expression of CEBPA mRNA (PMID 23152186)
- [Dexamethasone co-treated with Insulin co-treated with Indomethacin co-treated with 1-Methyl-3-isobutylxanthine] results in increased expression of CEBPA mRNA (PMID 34575692)
- [INS protein co-treated with Dexamethasone co-treated with 1-Methyl-3-isobutylxanthine co-treated with Indomethacin] results in increased expression of CEBPA mRNA (PMID 28628672)
- Orlistat promotes the reaction [[Rosiglitazone co-treated with TF protein co-treated with INS protein co-treated with Dexamethasone co-treated with 1-Methyl-3-isobutylxanthine co-treated with Hydrocortisone co-treated with Triiodothyronine] results in increased expression of CEBPA protein] (PMID 33476690)
- [Rosiglitazone co-treated with Dexamethasone co-treated with 1-Methyl-3-isobutylxanthine co-treated with INS protein] results in increased expression of CEBPA mRNA (PMID 33865937)
- [Rosiglitazone co-treated with Dexamethasone co-treated with 1-Methyl-3-isobutylxanthine co-treated with INS protein] results in increased expression of CEBPA protein (PMID 33865937)
- [Rosiglitazone co-treated with TF protein co-treated with INS protein co-treated with Dexamethasone co-treated with 1-Methyl-3-isobutylxanthine co-treated with Hydrocortisone co-treated with Triiodothyronine] results in increased expression of CEBPA mRNA (PMID 33476690)
- [Rosiglitazone co-treated with TF protein co-treated with INS protein co-treated with Dexamethasone co-treated with 1-Methyl-3-isobutylxanthine co-treated with Hydrocortisone co-treated with Triiodothyronine] results in increased expression of CEBPA protein (PMID 33476690)
- Rosmarinic Acid affects the reaction [[Rosiglitazone co-treated with TF protein co-treated with INS protein co-treated with Dexamethasone co-treated with 1-Methyl-3-isobutylxanthine co-treated with Hydrocortisone co-treated with Triiodothyronine] results in increased expression of CEBPA mRNA] (PMID 33476690)
- Rosmarinic Acid inhibits the reaction [[Rosiglitazone co-treated with TF protein co-treated with INS protein co-treated with Dexamethasone co-treated with 1-Methyl-3-isobutylxanthine co-treated with Hydrocortisone co-treated with Triiodothyronine] results in increased expression of CEBPA protein] (PMID 33476690)
- sodium arsenite inhibits the reaction [[Dexamethasone co-treated with 1-Methyl-3-isobutylxanthine co-treated with INS protein] results in increased expression of CEBPA mRNA] (PMID 23152186)
- [Vitamin D co-treated with bisphenol A co-treated with 1-Methyl-3-isobutylxanthine co-treated with Dexamethasone co-treated with INS protein] affects the expression of CEBPA mRNA (PMID 33836827)
- [INS protein co-treated with Dexamethasone co-treated with 1-Methyl-3-isobutylxanthine co-treated with Indomethacin co-treated with bisphenol F] results in increased expression of CEBPB mRNA (PMID 28628672)
- [Vitamin D co-treated with bisphenol A co-treated with 1-Methyl-3-isobutylxanthine co-treated with Dexamethasone co-treated with INS protein] results in increased expression of CEBPB mRNA (PMID 33836827)
- [INS protein co-treated with Dexamethasone co-treated with 1-Methyl-3-isobutylxanthine co-treated with Indomethacin co-treated with bisphenol A] results in increased expression of CELA2B mRNA (PMID 28628672)
- [INS protein co-treated with Dexamethasone co-treated with 1-Methyl-3-isobutylxanthine co-treated with Indomethacin co-treated with bisphenol F] results in increased expression of CELF1 mRNA (PMID 28628672)
- [INS protein co-treated with Dexamethasone co-treated with 1-Methyl-3-isobutylxanthine co-treated with Indomethacin co-treated with bisphenol A] results in decreased expression of CEMIP mRNA (PMID 28628672)
- [INS protein co-treated with Dexamethasone co-treated with 1-Methyl-3-isobutylxanthine co-treated with Indomethacin] results in decreased expression of CEMIP mRNA (PMID 28628672)
- [INS protein co-treated with Dexamethasone co-treated with 1-Methyl-3-isobutylxanthine co-treated with Indomethacin co-treated with bisphenol A] results in decreased expression of CEMIP2 mRNA (PMID 28628672)
- [INS protein co-treated with Dexamethasone co-treated with 1-Methyl-3-isobutylxanthine co-treated with Indomethacin co-treated with bisphenol A] results in decreased expression of CENATAC mRNA (PMID 28628672)
- [INS protein co-treated with Dexamethasone co-treated with 1-Methyl-3-isobutylxanthine co-treated with Indomethacin co-treated with bisphenol S] results in decreased expression of CENATAC mRNA (PMID 28628672)
- [INS protein co-treated with Dexamethasone co-treated with 1-Methyl-3-isobutylxanthine co-treated with Indomethacin co-treated with bisphenol S] results in increased expression of CENPA mRNA (PMID 28628672)
- [INS protein co-treated with Dexamethasone co-treated with 1-Methyl-3-isobutylxanthine co-treated with Indomethacin co-treated with bisphenol A] results in increased expression of CENPBD1P mRNA (PMID 28628672)
- [INS protein co-treated with Dexamethasone co-treated with 1-Methyl-3-isobutylxanthine co-treated with Indomethacin co-treated with bisphenol A] results in decreased expression of CENPF mRNA (PMID 28628672)
- [INS protein co-treated with Dexamethasone co-treated with 1-Methyl-3-isobutylxanthine co-treated with Indomethacin co-treated with bisphenol S] results in decreased expression of CENPF mRNA (PMID 28628672)
- [INS protein co-treated with Dexamethasone co-treated with 1-Methyl-3-isobutylxanthine co-treated with Indomethacin co-treated with bisphenol S] results in decreased expression of CENPO mRNA (PMID 28628672)
- [INS protein co-treated with Dexamethasone co-treated with 1-Methyl-3-isobutylxanthine co-treated with Indomethacin co-treated with bisphenol F] results in decreased expression of CENPT mRNA (PMID 28628672)
- [INS protein co-treated with Dexamethasone co-treated with 1-Methyl-3-isobutylxanthine co-treated with Indomethacin co-treated with bisphenol S] results in decreased expression of CENPT mRNA (PMID 28628672)
- [INS protein co-treated with Dexamethasone co-treated with 1-Methyl-3-isobutylxanthine co-treated with Indomethacin co-treated with bisphenol S] results in increased expression of CENPU mRNA (PMID 28628672)
- [INS protein co-treated with Dexamethasone co-treated with 1-Methyl-3-isobutylxanthine co-treated with Indomethacin co-treated with bisphenol S] results in increased expression of CENPW mRNA (PMID 28628672)
- [INS protein co-treated with Dexamethasone co-treated with 1-Methyl-3-isobutylxanthine co-treated with Indomethacin co-treated with bisphenol A] results in decreased expression of CENPX mRNA (PMID 28628672)
- [INS protein co-treated with Dexamethasone co-treated with 1-Methyl-3-isobutylxanthine co-treated with Indomethacin co-treated with bisphenol F] results in decreased expression of CENPX mRNA (PMID 28628672)
- [INS protein co-treated with Dexamethasone co-treated with 1-Methyl-3-isobutylxanthine co-treated with Indomethacin co-treated with bisphenol S] results in decreased expression of CENPX mRNA (PMID 28628672)
- [INS protein co-treated with Dexamethasone co-treated with 1-Methyl-3-isobutylxanthine co-treated with Indomethacin co-treated with bisphenol S] results in increased expression of CEP112 mRNA (PMID 28628672)
- [INS protein co-treated with Dexamethasone co-treated with 1-Methyl-3-isobutylxanthine co-treated with Indomethacin co-treated with bisphenol F] results in decreased expression of CEP131 mRNA (PMID 28628672)
- [INS protein co-treated with Dexamethasone co-treated with 1-Methyl-3-isobutylxanthine co-treated with Indomethacin co-treated with bisphenol F] results in decreased expression of CEP135 mRNA (PMID 28628672)
- [INS protein co-treated with Dexamethasone co-treated with 1-Methyl-3-isobutylxanthine co-treated with Indomethacin co-treated with bisphenol F] results in increased expression of CEP164 mRNA (PMID 28628672)
- [INS protein co-treated with Dexamethasone co-treated with 1-Methyl-3-isobutylxanthine co-treated with Indomethacin co-treated with bisphenol A] results in decreased expression of CEP170B mRNA (PMID 28628672)
- [INS protein co-treated with Dexamethasone co-treated with 1-Methyl-3-isobutylxanthine co-treated with Indomethacin co-treated with bisphenol F] results in decreased expression of CEP170B mRNA (PMID 28628672)
- [INS protein co-treated with Dexamethasone co-treated with 1-Methyl-3-isobutylxanthine co-treated with Indomethacin co-treated with bisphenol A] results in increased expression of CEP19 mRNA (PMID 28628672)
- [INS protein co-treated with Dexamethasone co-treated with 1-Methyl-3-isobutylxanthine co-treated with Indomethacin co-treated with bisphenol S] results in increased expression of CEP19 mRNA (PMID 28628672)
- [INS protein co-treated with Dexamethasone co-treated with 1-Methyl-3-isobutylxanthine co-treated with Indomethacin co-treated with bisphenol F] results in decreased expression of CEP250 mRNA (PMID 28628672)
- [INS protein co-treated with Dexamethasone co-treated with 1-Methyl-3-isobutylxanthine co-treated with Indomethacin co-treated with bisphenol S] results in decreased expression of CEP250 mRNA (PMID 28628672)
- [INS protein co-treated with Dexamethasone co-treated with 1-Methyl-3-isobutylxanthine co-treated with Indomethacin co-treated with bisphenol A] results in decreased expression of CEP290 mRNA (PMID 28628672)
- [INS protein co-treated with Dexamethasone co-treated with 1-Methyl-3-isobutylxanthine co-treated with Indomethacin co-treated with bisphenol S] results in decreased expression of CEP290 mRNA (PMID 28628672)
- [INS protein co-treated with Dexamethasone co-treated with 1-Methyl-3-isobutylxanthine co-treated with Indomethacin co-treated with bisphenol A] results in decreased expression of CEP41 mRNA (PMID 28628672)
- [INS protein co-treated with Dexamethasone co-treated with 1-Methyl-3-isobutylxanthine co-treated with Indomethacin co-treated with bisphenol A] results in increased expression of CEP63 mRNA (PMID 28628672)
- [INS protein co-treated with Dexamethasone co-treated with 1-Methyl-3-isobutylxanthine co-treated with Indomethacin co-treated with bisphenol F] results in increased expression of CETN2 mRNA (PMID 28628672)
- [INS protein co-treated with Dexamethasone co-treated with 1-Methyl-3-isobutylxanthine co-treated with Indomethacin co-treated with bisphenol S] results in increased expression of CETN2 mRNA (PMID 28628672)
- [INS protein co-treated with Dexamethasone co-treated with 1-Methyl-3-isobutylxanthine co-treated with Indomethacin co-treated with bisphenol S] results in increased expression of CETN3 mRNA (PMID 28628672)
- [INS protein co-treated with Dexamethasone co-treated with 1-Methyl-3-isobutylxanthine co-treated with Indomethacin co-treated with bisphenol A] results in increased expression of CFAP410 mRNA (PMID 28628672)
- [INS protein co-treated with Dexamethasone co-treated with 1-Methyl-3-isobutylxanthine co-treated with Indomethacin] results in decreased expression of CFB mRNA (PMID 28628672)
- [INS protein co-treated with Dexamethasone co-treated with 1-Methyl-3-isobutylxanthine co-treated with Indomethacin co-treated with bisphenol A] results in increased expression of CFD mRNA (PMID 28628672)
- [INS protein co-treated with Dexamethasone co-treated with 1-Methyl-3-isobutylxanthine co-treated with Indomethacin] results in increased expression of CFD mRNA (PMID 28628672)
- [INS protein co-treated with Dexamethasone co-treated with 1-Methyl-3-isobutylxanthine co-treated with Indomethacin co-treated with bisphenol F] results in increased expression of CFL1 mRNA (PMID 28628672)
- [INS protein co-treated with Dexamethasone co-treated with 1-Methyl-3-isobutylxanthine co-treated with Indomethacin co-treated with bisphenol F] results in decreased expression of CFL2 mRNA (PMID 28628672)
- [INS protein co-treated with Dexamethasone co-treated with 1-Methyl-3-isobutylxanthine co-treated with Indomethacin co-treated with bisphenol S] results in decreased expression of CFL2 mRNA (PMID 28628672)
- [INS protein co-treated with Dexamethasone co-treated with 1-Methyl-3-isobutylxanthine co-treated with Indomethacin co-treated with bisphenol S] results in decreased expression of CFLAR mRNA (PMID 28628672)
- Mifepristone inhibits the reaction [Dexamethasone results in increased expression of CFLAR] (PMID 21244764)
- [INS protein co-treated with Dexamethasone co-treated with 1-Methyl-3-isobutylxanthine co-treated with Indomethacin co-treated with bisphenol A] results in decreased expression of CH25H mRNA (PMID 28628672)
- [INS protein co-treated with Dexamethasone co-treated with 1-Methyl-3-isobutylxanthine co-treated with Indomethacin co-treated with bisphenol S] results in decreased expression of CH25H mRNA (PMID 28628672)
- [INS protein co-treated with Dexamethasone co-treated with 1-Methyl-3-isobutylxanthine co-treated with Indomethacin] results in decreased expression of CH25H mRNA (PMID 28628672)
- [Ascorbic Acid co-treated with beta-glycerophosphoric acid co-treated with Dexamethasone] results in decreased expression of CHAF1B mRNA (PMID 26424790)
- [INS protein co-treated with Dexamethasone co-treated with 1-Methyl-3-isobutylxanthine co-treated with Indomethacin co-treated with bisphenol A] results in decreased expression of CHAF1B mRNA (PMID 28628672)
- [INS protein co-treated with Dexamethasone co-treated with 1-Methyl-3-isobutylxanthine co-treated with Indomethacin co-treated with bisphenol F] results in decreased expression of CHAF1B mRNA (PMID 28628672)
